MNXR95256: Acetylglutamate kinase

Reaction: N-acetyl-L-glutamate + ATP = N-acetyl-L-glutamyl 5-phosphate + ADP
Mass and charge balanced.
Compounds:
- N-acetyl-L-glutamate (MNXM1370620; chebi:44337), C7H9NO5, charge -2, SMILES CC(=O)N[C@@H](CCC(=O)[O-])C(=O)[O-]
- ATP (MNXM3; chebi:30616), C10H12N5O13P3, charge -4, SMILES NC1=NC=NC2=C1N=CN2[C@@H]1O[C@H](COP(=O)([O-])OP(=O)([O-])OP(=O)([O-])[O-])[C@@H](O)[C@H]1O
- N-acetyl-L-glutamyl 5-phosphate (MNXM1384; chebi:57936), C7H9NO8P, charge -3, SMILES CC(=O)N[C@@H](CCC(=O)OP(=O)([O-])[O-])C(=O)[O-]
- ADP (MNXM40333; chebi:456216), C10H12N5O10P2, charge -3, SMILES NC1=NC=NC2=C1N=CN2[C@@H]1O[C@H](COP(=O)([O-])OP(=O)([O-])[O-])[C@@H](O)[C@H]1O
EC numbers: 2.7.2.8 (acetylglutamate kinase)

The same reaction in each source database:
- BiGG ACGK (Acetylglutamate kinase): N-Acetyl-L-glutamyl 5-phosphate + ADP C10H12N5O10P2 = N-Acetyl-L-glutamate + ATP C10H12N5O13P3
- BiGG ACGK_1 (Acetylglutamate kinase): N-Acetyl-L-glutamyl 5-phosphate + ADP C10H12N5O10P2 = N-Acetyl-L-glutamate + ATP C10H12N5O13P3 + H+
- BiGG ACGKm (Acetylglutamate kinase mitochondrial): N-Acetyl-L-glutamyl 5-phosphate + ADP C10H12N5O10P2 = N-Acetyl-L-glutamate + ATP C10H12N5O13P3
- BiGG AGK_h (Acetylglutamate kinase): ADP C10H12N5O10P2 + N-Acetyl-L-glutamyl 5-phosphate = ATP C10H12N5O13P3 + N-Acetyl-L-glutamate
- KEGG R02649 (ATP:N-acetyl-L-glutamate 5-phosphotransferase): ATP + N-Acetyl-L-glutamate <=> ADP + N-Acetyl-L-glutamate 5-phosphate
- MetaCyc ACETYLGLUTKIN-RXN: N-acetyl-L-glutamate + ATP <=> N-acetylglutamyl-phosphate + ADP
- Rhea 14629: N-acetyl-L-glutamate + ATP = N-acetyl-L-glutamyl 5-phosphate + ADP
- SABIO-RK 2545: ATP + N-Acetyl-L-glutamate = ADP + N-Acetyl-L-glutamyl 5-phosphate
- ModelSEED rxn01917 (ATP:N-acetyl-L-glutamate 5-phosphotransferase; N-acetylglutamate 5-phosphotransferase; N-acetylglutamate kinase; N-acetylglutamate phosphokinase; N-acetylglutamic 5-phosphotransferase; R02649; acetylglutamate kinase; acetylglutamate phosphokinase): ATP + N-Acetyl-L-glutamate = ADP + n-acetylglutamyl-phosphate
- ModelSEED rxn27669 (ACETYLGLUTKIN-RXN.d; ATP:N-acetyl-L-glutamate 5-phosphotransferase; N-acetylglutamate 5-phosphotransferase; N-acetylglutamate kinase; N-acetylglutamate phosphokinase; N-acetylglutamic 5-phosphotransferase; acetylglutamate kinase; acetylglutamate phosphokinase): ATP + N-Acetyl-L-glutamate = ADP + n-acetylglutamyl-phosphate
- ModelSEED rxn30332 (acetylglutamate kinase, mitochondrial; ACGKm; ATP:N-acetyl-L-glutamate 5-phosphotransferase; N-acetylglutamate 5-phosphotransferase; N-acetylglutamate kinase; N-acetylglutamate phosphokinase; N-acetylglutamic 5-phosphotransferase; acetylglutamate kinase; acetylglutamate phosphokinase): ATP + N-Acetyl-L-glutamate = ADP + n-acetylglutamyl-phosphate
- VMH ACGK: ATP + N-acetyl-L-glutamate(2-) => ADP + N-acetyl-L-gamma-glutamyl phosphate(3-)
